AminoAcids PheTyrMetabolism in Plasmodium falciparum
Subsystem of Plata2010_P_falciparum_iTH366 (BioModels MODEL1007060000), a genome-scale metabolic model of Plasmodium falciparum. It holds 7 reactions and 9 genes.

1. phenylalanine(histidine)_transaminase, EC 2.6.1.58
   2 Oxoglutarate + L Phenylalanine <=> L Glutamate + Phenylpyruvate_C9H7O3  (cytosol)
   Genes: PFB0200c

2. tyrosine_transaminase, EC 2.6.1.5
   2 Oxoglutarate + L Tyrosine <=> 3 4 Hydroxyphenyl pyruvate + L Glutamate  (cytosol)
   Genes: PFB0200c

3. aspartate_transaminase, EC 2.6.1.1
   2 Oxoglutarate + L Aspartate <=> L Glutamate + Oxaloacetate_C4H2O5  (cytosol)
   Genes: PFB0200c

4. Phenylalanine-tRNA_ligase, EC 6.1.1.20
   ATP_C10H12N5O13P3 + L Phenylalanine + tRNA Phe R => AMP_C10H12N5O7P + L Phenylalanyl tRNA Phe + Diphosphate_HO7P2  (cytosol)
   Genes: (PF11_0051) or (PFA0480w) or (PFF0180w) or (PFL1540c)

5. Tryptophan-tRNA_ligase, EC 6.1.1.2
   ATP_C10H12N5O13P3 + tRNA Trp R + L Tryptophan => AMP_C10H12N5O7P + Diphosphate_HO7P2 + L Tryptophanyl tRNA Trp  (cytosol)
   Genes: (PF13_0205) or (PFL2485c)

6. Tyrosine-tRNA_ligase, EC 6.1.1.1
   ATP_C10H12N5O13P3 + tRNA Tyr R + L Tyrosine => AMP_C10H12N5O7P + Diphosphate_HO7P2 + L Tyrosyl tRNA Tyr  (cytosol)
   Genes: (MAL8P1_125) or (PF11_0181)

7. aspartate_transaminase, EC 2.6.1.1
   2 Oxoglutarate + L Aspartate <=> L Glutamate + Oxaloacetate_C4H2O5  (mitochondria)
   Genes: PFB0200c